Curated chemical-gene interactions, Comparative Toxicogenomics Database
Organism: Danio rerio

The compound results in increased expression of mRNA:
- ahr2, cyp1a, cyp1c1 (PMID 32516676)
- vtg1, vtg2 (PMID 33352482)

The compound results in decreased expression of mRNA:
- gata4, tbx5a, tnnt2a (PMID 32516676)

Effects on cell and tissue processes:
- the compound results in increased heart contraction, in Embryo, Nonmammalian (PMID 32516676)
- the compound results in decreased locomotion, in Embryo, Nonmammalian (PMID 32516676)
- the compound affects pericardium development, in Embryo, Nonmammalian (PMID 32516676)
- the compound affects peripheral nervous system axon regeneration, in Lateral Line System, Neurons (PMID 27999363)
- the compound affects posterior lateral line nerve development, in Lateral Line System, Neurons (PMID 27999363)
- the compound affects swimming behavior (PMID 27999363)

Compound: cyprodinil (MeSH C108338)
